MNXR165132: reaction in the MetaNetX namespace

Reaction: NADH + H(+) + 4-O-methyl-D-myo-inosose = 1D-4-O-methyl-myo-inositol + NAD(+)
Mass and charge balanced.
EC numbers: 1.1.1

The same reaction in each source database:
- MetaCyc RXN-20892: D-ononitol + NAD+ => 4-O-methyl-D-myo-inosose + NADH + H+
